# C1b-C1y:*-O7x:C1b+O1a-C1x+O1a; O6a-O7x:*-C1y:C6a-C7x
KEGG reaction class RC00170 (atom-type changes at the reaction centre, the different atoms and the matched atoms)

## Substrate-product pairs
  (R)-Mevalonate / Mevaldate

## Reactions
  (R)-Mevalonate + NAD+ <=> Mevaldate + NADH + H+ (R02246)
  (R)-Mevalonate + NADP+ <=> Mevaldate + NADPH + H+ (R02247)
